Organisms with evidence: Zingiber zerumbet, Arabidopsis thaliana, Oryza sativa, Abies grandis, Solanum lycopersicum
Source: MetaCyc

Reactions in order:
1. (2E,6E)-farnesyl diphosphate => α-humulene + diphosphate (EC 4.2.3.104)
   enzyme: alpha-humulene synthase [Zingiber zerumbet], encoded by zss1 (B1B1U3)
   enzyme: α-humulene synthase [Arabidopsis thaliana], encoded by AT5G23960 (At5g23960); located in cytosol
   enzyme: α-humulene synthase [Oryza sativa], encoded by OsTPS3 (Q6ZJL3)
   enzyme: α-humulene synthase [Abies grandis], encoded by f-δsel1 (O64404)
   enzyme: α-humulene synthase [Solanum lycopersicum], encoded by CAHS (D5KXD2)
2. α-humulene + a reduced [NADPH-hemoprotein reductase] + oxygen => 10-hydroxy-α-humulene + an oxidized [NADPH-hemoprotein reductase] + H2O (EC 1.14.14.113)
   enzyme: α-humulene 10-hydroxylase, gene not recorded
   enzyme: alpha-humulene 10-hydroxylase [Zingiber zerumbet], encoded by CYP71BA1
3. 10-hydroxy-α-humulene + NAD+ => zerumbone + NADH + H+ (EC 1.1.1.326)
   enzyme: zerumbone synthase [Zingiber zerumbet], encoded by SDR (F1SWA0)

Genes (7): zss1, AT5G23960, OsTPS3, f-δsel1, CAHS, CYP71BA1, SDR

The pathway described above is: zerumbone biosynthesis

Identifier: PWY-6265
Pathway class: Sesquiterpenoid Biosynthesis
Linked pathways: (2E,6E)-farnesyl diphosphate -> trans, trans-farnesyl diphosphate biosynthesis
Expected taxonomic range: Zingiberaceae
Expected taxonomic range: Zingiberaceae
